Curated chemical-gene interactions, Comparative Toxicogenomics Database
Organism: organism not stated

Interactions in context:
- the compound inhibits the reaction [IL1B protein results in increased expression of SAA1 mRNA] (PMID 20423157)

Compound: WAY-169916 (MeSH C499198)
